EC 4.2.3.162: (-)-alpha-amorphene synthase

Class: Lyases (EC 4.-.-.-) > Carbon-oxygen lyases (EC 4.2.-.-) > Acting on phosphates (EC 4.2.3.-)
Reaction catalysed:
- (2E,6E)-farnesyl diphosphate = (-)-alpha-amorphene + diphosphate
Rhea reactions: (2E,6E)-farnesyl diphosphate = (-)-alpha-amorphene + diphosphate (RHEA:53640)
Comments:
- The enzyme, found in the bacterium Streptomyces viridochromogenes, is specific for (2E,6E)-farnesyl diphosphate and produces only (-)-alpha-amorphene.
Cofactors recorded on its proteins: Mg(2+) (1)
Pathways recorded on its proteins:
- Secondary metabolite biosynthesis; terpenoid biosynthesis (1)

Swiss-Prot proteins (1 in 1 organisms):
- Streptomyces viridochromogenes (strain DSM 40736 / JCM 4977 / BCRC 1201 / Tue 494): SSQG_00965 (D9XDR8)
